Protein: Gsdmd (gasdermin D)
Organism: Mus musculus
Source: PhosphoSitePlus regulatory sites
Protein type: Lipid-binding
UniProt: Q9D8T2

Modified sites with a known effect (1):
- S46 phosphorylation: CLLNRKFsSSRFWKP | domain Gasdermin | function: molecular association, regulation; intracellular localization | process: carcinogenesis, induced | protein binding: GSDMD (disrupted) | PMID 37495617
